A KEGG ortholog group

This ortholog is leucine rich adaptor protein 1.
KEGG ortholog K28934
Symbol: LURAP1

## Genes in model organisms
* Homo sapiens (human): LURAP1
* Rattus norvegicus (rat): Lurap1
